Asbestos, Serpentine (part 1 of 2)
Homo sapiens, Comparative Toxicogenomics Database, MeSH D017632

Asbestos, Serpentine results in increased expression of mRNA:
- ADAMTS5, ADAMTS9, ANPEP, AQP9, ATP2B1, B3GNT5, BST2, C3, CCL2, CCL20, CDH13, CLDN11, CP, CSF2, CSF3, CTSS, CXCL1, CXCL10, CXCL12, CXCL2, CXCL3, CXCL5, CXCL6, CXCL8, CXCR4, CYTIP, DCN, EHF, EREG, GDF15, GFPT2, HAS2, HSD11B1, IFI6, IFIT1, IFIT3, IFITM1, IGF2, IL19, IL1A, IL1B, IL33R, IL1RN, IL24, IL6, IL7R, INHBA, ITGB8, JARID2, KIF20A, KYNU, MCAM, MMP1, MMP3, MX1, NFATC2, NR4A2, OAS1, OAS2, OAS3, OASL, OLR1, PAPPA, PI3, PLAAT4, PLK1, PRDM1, PSMB9, PTGES, PTGS2, PTPRN, RRM2, RSAD2, SLC22A4, SLPI, SOD2, STAT4, STEAP4, TFPI2, TIMP3, TLR3, TNF, TNFAIP6, TNFRSF9, TNFSF10, TSLP (PMID 24160326)
- AFF3, AKAP12, ANXA2R, BCR, BOLA3-DT, CA2, CAB39L, CABP7, CASKIN2, CCDC66, CCDC88A, CGB1, CRISPLD2, CSTA, DHRS9, DMD, EFL1, EIF3H, FAM124B, FAM193B, FBXO2, FOXF2, GAB2, GCC2, GOLGA8F, GRAMD1C, HDGFL3, IGF2BP2, IGFBP3, IRX5, LINC03156, LRRC2, MED19, MIA3, MXD1, NDP, NHSL1, NIN, NOS1, PEA15, PIK3R5, PLCB2, PPM1F, PPP6R1, PTGR3, PTX3, RAP1GAP, RAPH1, RBM22, RFK, RIMS3, RPA4, SATB1, SEPTIN1, SERP2, SFRP1, SLC10A1, SLC39A6, SLC45A4, SLC51B, SPTY2D1, SSR2, STAMBP, STARD13, TEX19, TJP1, TLCD4, TMED10P1, TMPRSS3, TOLLIP, TSHZ1, WDR33, WWOX, ZC3H7A, ZCCHC2 (PMID 21148743)
- ADM, ANGPTL4, AXL, BEGAIN, CA9, CD44, CD68, CD79B, CDCP1, CEMIP, DIO2, DKK1, DNER, DRAP1, ERO1A, FAM20C, FOSL1, GREM1, HERC4, HK2, IRS2, KRT81, MGST1, MTND5P10, NDRG1, NEU1, NPC1, NPTX1, NRP1, PDP1, PLIN2, PRKCSH, RNA5S9, RNU1-1, RNU1-3, RNU6-1, RNVU1-18, RNVU1-7, RNY1, RNY4, SCG2, SLC16A3, SLC1A5, SLC2A1, SLC2A3, SLC3A2, SNORA12, SNORD13, SNORD3A, SNORD3C, SPHK1, SRGN, STC2, THBS2, TMEM158, TPBG, VGF, WNT5B (PMID 29523930)
- CT45A1, CXCL13, FAM3B, GHR, IRX4, ITPRIPL2, LINC00305, MAL, MMP7, POGLUT2, RFLNB, SLC43A3 (PMID 33581214)
- ACTA2, FN1, VIM (PMID 26685284)
- DNAJC3, HSP90B1, HSPA5 (PMID 25324550)
- ATF3, CITED1 (PMID 18197826)
- ACTB (PMID 23706555)
- EGR1 (PMID 32123850)
- F3 (PMID 15636197)
- HMOX1 (PMID 8118652)
- MAP1LC3B (PMID 24735948)
- MYC (PMID 11198217)
- NFKB1 (PMID 10541885)
- NOS2 (PMID 9826428)
- PLAU (PMID 9853007)
- PLAUR (PMID 10536123)

Asbestos, Serpentine results in decreased expression of mRNA:
- ADGRG1, ANKDD1A, APOC1, APOL6, ASRGL1, BCAR3, C19orf38, C1orf226, CASK, CCL4, CKB, CRADD, CXCR3, CXXC5, DELEC1, DENND1B, EIF4G3, FBLL1, FNDC9, FOXO1, IFIT2, IFNL2, IRF9, ITGB7, LIF, MACIR, MARCHF3, MERTK, MNDA, NAPSA, NDFIP1, PARM1, PPP1R16B, PREX1, PRKCB, PXYLP1, RGCC, RNASE1, RSPH1, RUNX1, SEMA6A, SLC15A3, SLC6A6, SPARC, SPINK13, STAG3, STOM, TMCC2, TOMM22, TRIM22, VWF, XK, ZC3H12D (PMID 21148743)
- ACTA2, ACTG2, ALPK2, ANXA8, CDKN1C, CLIC3, CLIP3, EFHD1, EPSTI1, GABRE, H19, HERC5, HERC6, HINT3, HNRNPU, HSPA2, IFI44, IFI6, IFIT1, IFIT3, IGFBP6, ISG15, KCTD12, KRT17, KRT18, KRT8P47, MTCL2, MX1, MYL7, NREP, OASL, PDZD2, PHLDB1, PLAAT4, PRAG1, SEPTIN4, SULF2, TINF2, TMEM106A, ZNF483 (PMID 29523930)
- ATL3, BDKRB1, BHLHE41, CD209, CD36, CDH1, CYP19A1, DUSP10, FCER1G, FST, GPAM, HP, IL18, INHBA, IRF8, KRT19, NCF2, NPPB, RNASE2, SLPI, ST3GAL5, STEAP4, TIMP3, USP2, VCAM1 (PMID 24160326)
- CTNNB1 (PMID 26685284)
- MIR30D (PMID 28979837)

Asbestos, Serpentine results in decreased methylation of promoter:
- LMTK1, ABR, ANKRD11, ANKRD30A, ANKRD52, ARHGEF17, ARHGEF4, AURKC, BARX1, CAMK4, CDK18, CDX2, CYP11A1, CYP26C1, CYP27A1, CYP27B1, CYP2W1, DAZL, DCLK1, DMPK, EIF3G, ERN2, FARP1, FOXD2, FOXI2, GAK, GTF2IRD1, HOXA3, HOXB3, HOXB7, HOXC11, HOXD11, HOXD12, HSF4, LHX2, LTK, MAP3K12, MAP3K4, MAP3K6, MCF2L, MKNK2, MTHFSD, MYLK3, NFIX, NFKBID, ONECUT1, PIM1, PLEKHG2, PLEKHG4B, POU2F2, PPP1R12C, PRKAA2, RBM12B, RBM27, RBM44, RIPK3, SATB2, SGK1, TBR1, TBX4, TIAM2, TLX2, UBP1, VAX1, VRK3, WNK4, WNT10A, WNT11, WNT5B, WNT7A (PMID 29626692)

Asbestos, Serpentine affects the expression of mRNA:
- AMIGO2, ARFGAP3, DENND5A, EHD1, G0S2, HIVEP2, IFNGR2, IRAK2, ITPRIP, KRTAP21-2, LUZP1, MAP2K1, MRGPRX3, NFKB1, NFKB2, NFKBIA, NFKBIZ, NKX3-1, NRG1, PANX1, PID1, PIM3, PLPP3, PRRX1, RIPK2, RNF19B, SLC25A37, SLC7A2, SMIM3, SMOX, SNX9, SUSD6, TMPRSS15, TNFAIP2, TNFAIP3, TNFAIP8, TNIP1, TRAF1, UBTD2, UGP2 (PMID 24160326)

Asbestos, Serpentine results in increased methylation of 5' UTR:
- ACTN2, ANKRD53, ARHGAP21, CACNG8, CEP112, CNR1, CPLX1, CRISP1, DCAKD, DTNBP1, EDNRB, GPR85, HLA-F-AS1, HS3ST1, HSPA4, KRTAP4-11, LDLRAD4, MGAT4C, MIIP, MIR129-2, NEUROD2, NRIP2, NUP50, P4HA2, PMP2, SERTM1, SHANK3, SLCO1A2, SMAD9, SNRPF, SNX7, SORBS1, TGIF1, TIPE2, TNR, TTN, ZFHX3, ZNF385B (PMID 29523930)

Asbestos, Serpentine results in increased methylation of gene:
- ADARB2, ANP32A, CHL1, COL19A1, CPAP, CRYL1, CYP2F1, DCHS2, ENPP2, EYS, GALNT18, IFIT5, KCNB2, KCND2, LAMC1, LDHB, MSRB1, NRXN3, NXPH1, OCM2, OLFM2, PAX2, PCDH9, PTGR3, PTPRN2, RBFOX1, RBMS1, RHBDL3, SLC25A33, SLC7A14, STK24, STK32C, TRRAP, VTI1A, VWA8, WFDC21P, ZEB2, ZNRF2 (PMID 29523930)

Asbestos, Serpentine results in decreased methylation of gene:
- AMBRA1, BCAS3, BOC, CASC15, CCDC149, CD164, CDHR1, CGAS, CLTC, ECE1, EDIL3, EFHD1, EFNA3, GRIN2D, HTRA1, IQCE, ITGB8, KCNK2, KLHL36, LHX8, LMX1A, NEBL, PCDHGA4, PPP2R2A, PTGES3, PTPRN2, RASA3, SFSWAP, SLC26A7, STEAP1B, TMEM132D, TMPRSS11D, TNFAIP8, USH2A, VEZT, ZSWIM5 (PMID 29523930)

Asbestos, Serpentine results in decreased methylation of 5' UTR:
- ADCYAP1R1, AMIGO2, ARHGAP42, CCDC141, CLDND2, ESR2, ESRRG, FCHO1, HNRNPH1, ICAM5, KLF12, L3MBTL1, LMO3, LOXL2, PDGFB, RDX, S100A16, SLC60A1, SLITRK3, SLX4, SUCO, SYNC, TNFRSF19, TRNAU1AP, UNC45B, UQCC2, USP36, ZFP42, ZNF197, ZNF506 (PMID 29523930)

Asbestos, Serpentine affects the methylation of gene:
- CMSS1, GAS5, MIR548G, PAXIP1, PCDHA1, PCDHA10, PCDHA11, PCDHA12, PCDHA13, PCDHA2, PCDHA3, PCDHA4, PCDHA5, PCDHA6, PCDHA7, PCDHA8, PCDHA9, PCDHAC1, SOX2-OT, TMEM59 (PMID 29523930)

Asbestos, Serpentine results in increased expression of protein:
- ACTA2, TNF, VIM (PMID 24160326)
- SNAI1, TWIST1, ZEB1 (PMID 30609805)
- ATF6, HSPA5 (PMID 25324550)
- CXCL8, IL6 (PMID 15790520)
- FN1, TGFB1 (PMID 26685284)
- CASP9 (PMID 24735948)
- HRAS (PMID 10905503)
- PLAUR (PMID 10536123)
- SOD2 (PMID 23017228)
- TP53 (PMID 12676607)

Asbestos, Serpentine results in decreased expression of protein:
- CD244, GZMA, KLRK1, NCR1, PRF1 (PMID 19822075)
- CCND1, PCNA, RAD51 (PMID 38301883)
- CXCL10, CXCR3, IFNG (PMID 21148743)
- IL10, TNF (PMID 23449737)
- CDH1 (PMID 24160326)
- CTNNB1 (PMID 26685284)
- OCLN (PMID 30609805)

Asbestos, Serpentine results in increased secretion of protein:
- CCL11, CSF3, IL1B, IL1RN, IL2, IL6 (PMID 23017228)
- MMP2, MMP9 (PMID 26685284)
- CXCL8 (PMID 8089496)
- HMGB1 (PMID 24160326)
- MMP7 (PMID 33581214)
- TGFB1 (PMID 25358858)
- TNF (PMID 19684199)

Asbestos, Serpentine results in decreased methylation of 3' UTR:
- ASCL2, CAP2, CCDC149, DSCAM, ERC2, HIPK2, LMOD2, LRRC66, NOTUM, PRKACA, SIGLECL1, UNC45B (PMID 29523930)

Asbestos, Serpentine results in increased phosphorylation of protein:
- MAP3K8, MAPK1, MAPK3 (PMID 23017228)
- AKT1, GSK3B (PMID 26685284)
- MAPK14, MAPK8 (PMID 15882436)
- MAPK9 (PMID 24735948)
- SMAD2 (PMID 30609805)
- TP53 (PMID 12676607)

Asbestos, Serpentine affects the methylation of 5' UTR:
- BBS12, CETN4P, FILIP1L, PAXIP1-DT, PCDHAC2, SNORD44, SNORD78, SNORD79, SNORD80, TCEANC2 (PMID 29523930)

Asbestos, Serpentine results in decreased phosphorylation of protein:
- MAPK1, MAPK3, MTOR, RPS6KB1 (PMID 24735948)
- EGFR (PMID 15626777)

Asbestos, Serpentine results in increased methylation of exon:
- KCNA4, LMO7, MBNL1, OR2H2, TRIM29 (PMID 29523930)

Asbestos, Serpentine results in increased activity of protein:
- CASP1 (PMID 23017228)
- CASP3 (PMID 22608188)
- F3 (PMID 15636197)
- KLK1 (PMID 10777245)

Asbestos, Serpentine results in increased methylation of 3' UTR:
- FARP1, GPC5, NAA16, TSHZ3 (PMID 29523930)

Asbestos, Serpentine results in increased cleavage of protein:
- CASP3, CASP9 (PMID 18300051)
- C5 (PMID 10777245)

Asbestos, Serpentine results in increased expression of:
- BAX (PMID 15882436)

Asbestos, Serpentine results in increased expression of protein modified form:
- CASP1 (PMID 23017228)

Asbestos, Serpentine results in increased mutagenesis of protein:
- CD59 (PMID 17045307)

Asbestos, Serpentine affects the activity of protein:
- CYP1A1 (PMID 12641979)

Asbestos, Serpentine results in increased metabolism of protein:
- FN1 (PMID 33581214)

Asbestos, Serpentine results in decreased activity of protein:
- G6PD (PMID 16039947)

Asbestos, Serpentine affects the expression of protein:
- H2AX (PMID 38301883)

Asbestos, Serpentine results in decreased methylation of exon:
- IGFL4 (PMID 29523930)

Asbestos, Serpentine affects the localization of protein modified form:
- SMAD2 (PMID 26685284)

Asbestos, Serpentine affects the localization of protein:
- SNAI1 (PMID 26685284)

Asbestos, Serpentine affects the methylation of exon:
- SOX2 (PMID 29523930)

Asbestos, Serpentine results in increased splicing of mRNA:
- XBP1 (PMID 25324550)

Interactions in context:
- TGFB1 protein affects the reaction [Asbestos, Serpentine results in increased expression of ACTA2 protein] (PMID 26685284)
- Asbestos, Serpentine results in increased expression of and results in increased phosphorylation of ACTB protein (PMID 23706555)
- [Asbestos, Serpentine results in decreased susceptibility to Asbestos, Serpentine] which results in increased expression of BCL2 mRNA (PMID 22608188)
- [Asbestos, Serpentine results in decreased susceptibility to Asbestos, Serpentine] which results in increased expression of BCL2 protein (PMID 22608188)
- BCL2 protein affects the susceptibility to Asbestos, Serpentine (PMID 16850164)
- 1,3-dimethylthiourea inhibits the reaction [Asbestos, Serpentine results in increased cleavage of C5 protein] (PMID 10777245)
- Ascorbic Acid inhibits the reaction [Asbestos, Serpentine results in increased cleavage of C5 protein] (PMID 10777245)
- Deferoxamine inhibits the reaction [Asbestos, Serpentine results in increased cleavage of C5 protein] (PMID 10777245)
- Dithionite inhibits the reaction [Asbestos, Serpentine results in increased cleavage of C5 protein] (PMID 10777245)
- [Egtazic Acid co-treated with Asbestos, Serpentine] results in increased cleavage of C5 protein (PMID 10777245)
- [Ethylene Glycol co-treated with Asbestos, Serpentine] results in increased cleavage of C5 protein (PMID 10777245)
- tyrosyl-valyl-alanyl-aspartic acid fluoromethyl ketone analog inhibits the reaction [Asbestos, Serpentine results in increased expression of CASP1 protein modified form] (PMID 23017228)
- [Asbestos, Serpentine results in increased abundance of [Magnesium co-treated with Chromium co-treated with Nickel co-treated with Cobalt]] which results in increased expression of CCL2 mRNA (PMID 38605572)
- [Asbestos, Serpentine results in increased abundance of [Magnesium co-treated with Chromium co-treated with Nickel co-treated with Cobalt]] which results in increased expression of CD163 mRNA (PMID 38605572)
- 1,3-dihydro-1-(1-((4-(6-phenyl-1H-imidazo(4,5-g)quinoxalin-7-yl)phenyl)methyl)-4-piperidinyl)-2H-benzimidazol-2-one analog inhibits the reaction [Asbestos, Serpentine results in decreased expression of CDH1 protein] (PMID 26685284)
- SB 216763 inhibits the reaction [Asbestos, Serpentine results in decreased expression of CDH1 protein] (PMID 26685284)
- TGFB1 protein affects the reaction [Asbestos, Serpentine results in decreased expression of CDH1 protein] (PMID 26685284, 30609805)
- [Asbestos, Serpentine results in increased secretion of IL1B protein] which results in increased secretion of CSF2 protein (PMID 23017228)
- Asbestos, Serpentine results in increased phosphorylation of and affects the localization of CTNNB1 protein (PMID 24160326)
- TGFB1 protein affects the reaction [Asbestos, Serpentine results in decreased expression of CTNNB1 protein] (PMID 26685284)
- TNF protein promotes the reaction [Asbestos, Serpentine affects the localization of CTNNB1 protein] (PMID 24160326)
- [Asbestos, Serpentine co-treated with 7,8-Dihydro-7,8-dihydroxybenzo(a)pyrene 9,10-oxide] results in increased expression of CXCL1 mRNA (PMID 18197826)
- [Asbestos, Serpentine co-treated with 7,8-Dihydro-7,8-dihydroxybenzo(a)pyrene 9,10-oxide] results in increased expression of CXCL8 mRNA (PMID 18197826)
- [Asbestos, Serpentine results in increased abundance of [Magnesium co-treated with Chromium co-treated with Nickel co-treated with Cobalt]] which results in increased expression of CXCL8 mRNA (PMID 38605572)
- clinoptilolite inhibits the reaction [Asbestos, Serpentine results in increased expression of CXCL8 mRNA] (PMID 32123850)
- Cytochalasin D inhibits the reaction [Asbestos, Serpentine results in increased secretion of CXCL8 protein] (PMID 8089496)
- clinoptilolite inhibits the reaction [Asbestos, Serpentine results in increased expression of EGR1 mRNA] (PMID 32123850)
- [Asbestos, Serpentine results in increased secretion of IL1B protein] which results in increased secretion of FGF2 protein (PMID 23017228)
- TGFB1 protein affects the reaction [Asbestos, Serpentine results in increased expression of FN1 protein] (PMID 30609805)
- 1,3-dihydro-1-(1-((4-(6-phenyl-1H-imidazo(4,5-g)quinoxalin-7-yl)phenyl)methyl)-4-piperidinyl)-2H-benzimidazol-2-one analog inhibits the reaction [Asbestos, Serpentine results in increased phosphorylation of GSK3B protein] (PMID 26685284)
- [Asbestos, Serpentine results in increased abundance of [Magnesium co-treated with Chromium co-treated with Nickel co-treated with Cobalt]] which results in increased phosphorylation of H2AX protein (PMID 38605572)
- Asbestos, Serpentine results in increased metabolism of and results in decreased activity of H6PD protein (PMID 20211231)
- tobacco tar promotes the reaction [Asbestos, Serpentine results in increased expression of HRAS protein] (PMID 10905503)
- [Asbestos, Serpentine results in increased abundance of [Magnesium co-treated with Chromium co-treated with Nickel co-treated with Cobalt]] which results in increased expression of ICAM1 mRNA (PMID 38605572)
- [Asbestos, Serpentine results in decreased susceptibility to Asbestos, Serpentine] which results in decreased expression of IFNG protein (PMID 22608188)
- [Asbestos, Serpentine results in decreased susceptibility to Asbestos, Serpentine] which results in increased expression of IL10 protein (PMID 22608188)
- [Asbestos, Serpentine co-treated with IL1B protein] results in increased abundance of 3-nitrotyrosine (PMID 9698594)
- [Asbestos, Serpentine co-treated with IL1B protein] results in increased abundance of Nitrates (PMID 9698594)
- [Asbestos, Serpentine co-treated with IL1B protein] results in increased expression of NOS2 mRNA (PMID 9698594)
- [Asbestos, Serpentine co-treated with IL1B protein] results in increased expression of NOS2 protein (PMID 9698594)
- Asbestos, Serpentine promotes the reaction [IL1B protein results in increased abundance of Nitric Oxide] (PMID 9698594)
- [Asbestos, Serpentine results in increased abundance of [Magnesium co-treated with Chromium co-treated with Nickel co-treated with Cobalt]] which results in increased expression of IL1B mRNA (PMID 38605572)
- [Asbestos, Serpentine results in increased abundance of [Magnesium co-treated with Chromium co-treated with Nickel co-treated with Cobalt]] which results in increased secretion of IL1B protein (PMID 38605572)
- [Asbestos, Serpentine results in increased secretion of IL1B protein] which results in increased phosphorylation of MAP3K8 protein (PMID 23017228)
- [Asbestos, Serpentine results in increased secretion of IL1B protein] which results in increased phosphorylation of MAPK1 protein (PMID 23017228)
- [Asbestos, Serpentine results in increased secretion of IL1B protein] which results in increased phosphorylation of MAPK3 protein (PMID 23017228)
- [Asbestos, Serpentine results in increased secretion of IL1B protein] which results in increased phosphorylation of RELA protein (PMID 23017228)
- [Asbestos, Serpentine results in increased secretion of IL1B protein] which results in increased secretion of IL6 protein (PMID 23017228)
- Cytochalasin B inhibits the reaction [Asbestos, Serpentine promotes the reaction [IL1B protein results in increased abundance of Nitric Oxide]] (PMID 9698594)
- IL1RN protein inhibits the reaction [[Asbestos, Serpentine results in increased secretion of IL1B protein] which results in increased secretion of IL6 protein] (PMID 23017228)
- pimagedine inhibits the reaction [Asbestos, Serpentine promotes the reaction [IL1B protein results in increased abundance of Nitric Oxide]] (PMID 9698594)
- tyrosyl-valyl-alanyl-aspartic acid fluoromethyl ketone analog inhibits the reaction [Asbestos, Serpentine results in increased secretion of IL1B protein] (PMID 23017228)
- [Asbestos, Serpentine results in increased abundance of [Magnesium co-treated with Chromium co-treated with Nickel co-treated with Cobalt]] which results in increased expression of IL6 mRNA (PMID 38605572)
- Acetylcysteine inhibits the reaction [Asbestos, Serpentine results in increased phosphorylation of MAPK8 protein] (PMID 24735948)
- Acetylcysteine inhibits the reaction [Asbestos, Serpentine results in increased phosphorylation of MAPK9 protein] (PMID 24735948)
- aluminum citrate inhibits the reaction [Asbestos, Serpentine results in increased expression of MYC mRNA] (PMID 11198217)
- Sodium Selenite inhibits the reaction [Asbestos, Serpentine results in increased expression of MYC mRNA] (PMID 11198217)
- RAC1 protein inhibits the reaction [Asbestos, Serpentine results in increased secretion of TNF protein] (PMID 19684199)
- [Asbestos, Serpentine results in increased abundance of [Magnesium co-treated with Chromium co-treated with Nickel co-treated with Cobalt]] which results in increased phosphorylation of RELA protein (PMID 38605572)
- [Asbestos, Serpentine results in decreased susceptibility to Asbestos] which results in increased expression of SMAD2 mRNA (PMID 25358858)
- [Asbestos, Serpentine results in decreased susceptibility to Asbestos] which results in increased phosphorylation of SMAD2 protein (PMID 25358858)
- [Asbestos, Serpentine results in decreased susceptibility to Asbestos] which results in decreased expression of and results in increased phosphorylation of SMAD3 protein (PMID 25358858)
- [Asbestos, Serpentine results in decreased susceptibility to Asbestos] which results in decreased expression of SMAD3 mRNA (PMID 25358858)
- 1,3-dihydro-1-(1-((4-(6-phenyl-1H-imidazo(4,5-g)quinoxalin-7-yl)phenyl)methyl)-4-piperidinyl)-2H-benzimidazol-2-one analog inhibits the reaction [Asbestos, Serpentine affects the localization of SNAI1 protein] (PMID 26685284)
- SB 216763 inhibits the reaction [Asbestos, Serpentine affects the localization of SNAI1 protein] (PMID 26685284)
- TERT protein results in increased susceptibility to Asbestos, Serpentine (PMID 15182483)
- 2-(2-amino-3-methoxyphenyl)-4H-1-benzopyran-4-one inhibits the reaction [Asbestos, Serpentine results in increased secretion of TGFB1 protein] (PMID 25358858)
- pyrazolanthrone inhibits the reaction [Asbestos, Serpentine results in increased secretion of TGFB1 protein] (PMID 25358858)
- SB 203580 inhibits the reaction [Asbestos, Serpentine results in increased secretion of TGFB1 protein] (PMID 25358858)
- TGFB1 protein affects the reaction [Asbestos, Serpentine results in increased expression of VIM protein] (PMID 26685284)
- [Asbestos, Serpentine results in decreased susceptibility to Asbestos] which results in decreased expression of TGFBR2 mRNA (PMID 25358858)
- [Asbestos, Serpentine results in decreased susceptibility to Asbestos, Serpentine] which results in decreased expression of TNF protein (PMID 22608188)
